Left side:
- (3alpha,5alpha,17beta)-3-hydroxy-androstan-17-yl sulfate [(3α,5α,17β)-3-hydroxyandrostan-17-yl sulfate(1−)]: CHEBI:133105; formula C19H31O5S, charge -1; SMILES C[C@]12CC[C@@H](O)C[C@@H]1CC[C@@H]1[C@@H]2CC[C@]2(C)[C@@H](OS(=O)(=O)[O-])CC[C@@H]12
- NADP(+) [NADP(3−)]: CHEBI:58349; formula C21H25N7O17P3, charge -3; SMILES NC(=O)c1ccc[n+]([C@@H]2O[C@H](COP(=O)([O-])OP(=O)([O-])OC[C@H]3O[C@@H](n4cnc5c(N)ncnc54)[C@H](OP(=O)([O-])[O-])[C@@H]3O)[C@@H](O)[C@H]2O)c1
Right side:
- 5alpha-dihydrotestosterone sulfate [5α-dihydrotestosterone sulfate(1−)]: CHEBI:136982; formula C19H29O5S, charge -1; SMILES C[C@]12CCC(=O)C[C@@H]1CC[C@@H]1[C@@H]2CC[C@]2(C)[C@@H](OS(=O)(=O)[O-])CC[C@@H]12
- NADPH [NADPH(4−)]: CHEBI:57783; formula C21H26N7O17P3, charge -4; SMILES NC(=O)C1=CN([C@@H]2O[C@H](COP(=O)([O-])OP(=O)([O-])OC[C@H]3O[C@@H](n4cnc5c(N)ncnc54)[C@H](OP(=O)([O-])[O-])[C@@H]3O)[C@@H](O)[C@H]2O)C=CC1
- H(+) [hydron]: CHEBI:15378; formula H, charge 1; SMILES [H+]
Reaction SMILES (left to right): [H][C@@]12CC[C@]3([H])[C@]([H])(CC[C@]4(C)[C@@H](OS(=O)(=O)[O-])CC[C@@]34[H])[C@@]1(C)CC[C@@H](O)C2.NC(=O)C1=CC=C[N+]([C@@H]2O[C@H](COP(=O)([O-])OP(=O)([O-])OC[C@H]3O[C@@H](N4C=NC5=C4N=CN=C5N)[C@H](OP(=O)([O-])[O-])[C@@H]3O)[C@@H](O)[C@H]2O)=C1>>[H][C@@]12CC[C@]3([H])[C@]([H])(CC[C@]4(C)[C@@H](OS(=O)(=O)[O-])CC[C@@]34[H])[C@@]1(C)CCC(=O)C2.NC(=O)C1=CN([C@@H]2O[C@H](COP(=O)([O-])OP(=O)([O-])OC[C@H]3O[C@@H](N4C=NC5=C4N=CN=C5N)[C@H](OP(=O)([O-])[O-])[C@@H]3O)[C@@H](O)[C@H]2O)C=CC1.[H+]
Status: approved, chemically balanced.

Enzymes curated in Swiss-Prot (5 proteins, 4 organisms):
- Homo sapiens (Human): AKR1C4, Aldo-keto reductase family 1 member C4 (P17516; physiological direction right-to-left; experimental; PMID:19218247); AKR1C2, Aldo-keto reductase family 1 member C2 (P52895; physiological direction right-to-left; experimental; PMID:19218247)
- Bos taurus (Bovine): AKR1C4, Aldo-keto reductase family 1 member C4 (P52898; physiological direction right-to-left; by similarity)
- Macaca fascicularis (Crab-eating macaque) (Cynomolgus monkey): AKR1C4, Aldo-keto reductase family 1 member C4 (Q95JH5; physiological direction right-to-left; by similarity)
- Macaca fuscata fuscata (Japanese macaque): AKR1C4, Aldo-keto reductase family 1 member C4 (Q95JH4; physiological direction right-to-left; by similarity)

Literature: PMID:19218247

These participants make up RHEA:53136: (3alpha,5alpha,17beta)-3-hydroxy-androstan-17-yl sulfate + NADP(+) = 5alpha-dihydrotestosterone sulfate + NADPH + H(+)
